Ifi205: innate immunity interactions
Curated in InnateDB. Organism: Mus musculus.

Stat4 interacts with Ifi205 (transcriptional regulation; Ifi205 dna). chromatin immunoprecipitation array, CD4-positive helper T cell, PMID 19710469